Subunit: MLKL
Organism: Homo sapiens

Complexes listed under this subunit:
MLKL x2 [PDB; PDB:5knj, PDB:6zvo, PDB:6o5z, PDB:6zz1, PDB:7jxu]